Protein: FLT3 (fms related receptor tyrosine kinase 3)
Organism: Homo sapiens
Source: PhosphoSitePlus regulatory sites
Protein type: EC 2.7.10.1; KINASE; Kinase, protein; Membrane protein, integral; Oncoprotein; Protein kinase, TK; Protein kinase, tyrosine (receptor)
UniProt: P36888

Modified sites with a known effect (13):
- Y572 phosphorylation: KYKKQFRyESQLQMV | function: molecular association, regulation | protein binding: GRB10 (induced) | PMID 23246379
- Y589 phosphorylation: TGSSDNEyFYVDFRE | function: molecular association, regulation; enzymatic activity, inhibited; phosphorylation | process: cell growth, altered | protein binding: Src (induced) | note: The double mutation Y589/591F has a slower growth rate (this is in the ligand-independent, constitutive active allele). | PMID 11971190; 16627759; 16684964
- Y591 phosphorylation: SSDNEYFyVDFREYE | function: molecular association, regulation; enzymatic activity, induced; phosphorylation | process: cell growth, induced; cell growth, altered | protein binding: Fyn (induced) | PMID 11971190; 16103085; 16627759; 26848862; 36473282
- Y597 phosphorylation: FYVDFREyEYDLKWE | function: phosphorylation | note: however, in the FLT3-ITD mutant,  there is only a slight decrease in its phosphotyrosine content and this mutation does not alter its transforming capabilities (and STAT5a and MAPK activation and SHC phosphorylation).; Mutation of all 4 sites from Y->F abrogates the phosphotyrosine content of wt-FLT3 | PMID 11971190
- Y599 phosphorylation: VDFREYEyDLKWEFP | function: molecular association, regulation; enzymatic activity, induced; phosphorylation | protein binding: Src (induced); SHP-2 (induced); Fyn (induced) | PMID 11971190; 16684964; 26848862
- Y726 phosphorylation: KEHNFSFyPTFQSHP | domain PK_Tyr_Ser-Thr | function: phosphorylation | note: While none of the single mutations affected STAT-5 phosphotyrosine levels, 3 double mutations did:  Y591/726F, Y591/955F, Y589/591F (all three pairs have Y591F in common). | PMID 16627759
- Y768 phosphorylation: HSEDEIEyENQKRLE | domain PK_Tyr_Ser-Thr | function: molecular association, regulation | process: cell cycle regulation | protein binding: GRB2 (induced) | note: regulates cell proliferation | PMID 19438505
- Y793 phosphorylation: EDLLCFAyQVAKGME | domain PK_Tyr_Ser-Thr | function: molecular association, regulation | protein binding: GRB10 (induced) | PMID 23246379
- Y842 phosphorylation: DIMSDSNyVVRGNAR | domain PK_Tyr_Ser-Thr | function: protein conformation; phosphorylation | process: apoptosis, inhibited; cell growth, altered | note: FLT3 Y842C -transfected cells show constitutive FLT3 tyrosine phosphorylation and activation | PMID 15345593
- Y955 phosphorylation: ADAEEAMyQNVDGRV | function: molecular association, regulation; phosphorylation | process: cell cycle regulation | protein binding: GRB2 (induced); Fyn (induced) | note: regulates cell proliferation | PMID 16627759; 19438505; 26848862
- Y969 phosphorylation: VSECPHTyQNRRPFS | function: molecular association, regulation | process: cell cycle regulation | protein binding: GRB2 (induced); Btk (effect not reported); SHP-2 (induced) | note: regulates cell proliferation | PMID 19438505; 31395602
- R972 dimethylation: CPHTYQNrRPFSREM | function: molecular association, regulation | process: carcinogenesis, induced; cell growth, induced; apoptosis, inhibited | protein binding: GRB2 (induced); Btk (effect not reported); SHP-2 (induced) | PMID 31217189; 31395602
- R973 dimethylation: PHTYQNRrPFSREMD | function: molecular association, regulation | process: carcinogenesis, induced; cell growth, induced; apoptosis, inhibited | protein binding: GRB2 (induced); Btk (effect not reported); SHP-2 (induced) | PMID 31217189; 31395602
